# acetylspermidine deacetylase
EC 3.5.1.48
Class: Hydrolases > Acting on carbon-nitrogen bonds, other than peptide bonds > In linear amides
Systematic name: N8-acetylspermidine amidohydrolase
Also called: N8-monoacetylspermidine deacetylase; N8-acetylspermidine deacetylase; N-acetylspermidine deacetylase; N1-acetylspermidine amidohydrolase (incorrect); 8-N-acetylspermidine amidohydrolase

## Reaction
* N8-acetylspermidine + H2O = acetate + spermidine

## Reactions in KEGG
* N8-Acetylspermidine + H2O <=> Acetate + Spermidine (R07300)

## Substrates
* N8-acetylspermidine; H2O

## Products
* acetate; spermidine

## Comment
* It was initially thought that N1-acetylspermidine was the substrate for this deacetylase reaction [1] but this has since been disproved by Marchant et al. [3].

## History
* EC 3.5.1.48 created 1984, modified 2005

## References
* Libby PR. Properties of an acetylspermidine deacetylase from rat liver. Arch Biochem Biophys 188:360-3 (1978) PMID:28089
* Blankenship J. Deacetylation of N8-acetylspermidine by subcellular fractions of rat tissue. Arch Biochem Biophys 189:20-7 (1978) PMID:708044
* Marchant P et al. N1-acetylspermidine is not a substrate for N-acetylspermidine deacetylase. Biochim Biophys Acta 881:297-9 (1986) PMID:3955076
